Organism: Mus musculus
Source: CORUM
Purification: pull down
Reference: PMID 10891441

Subunits (3):
- Csf2rb (colony stimulating factor 2 receptor, beta, low-affinity (granulocyte-macrophage)): Cytokine receptor common subunit beta 
- Inpp5d (inositol polyphosphate-5-phosphatase D): Phosphatidylinositol 3,4,5-trisphosphate 5-phosphatase 1
- Shc1 (src homology 2 domain-containing transforming protein C1): SHC-transforming protein 1 

Complex: Il3rb1-Shc-Ship complex, IL-3 stimulated
Functions: signaling
